Organism: Homo sapiens
Source: PhosphoSitePlus regulatory sites

Modified sites with a known effect (3):
- T39 phosphorylation: IRRACLPtPPLQSNL | function: activity, induced | process: cell differentiation, altered; transcription, induced | note: activation of galanin promoter induced by retinoic acid | PMID 19135033
- S121 phosphorylation: GDLLDHIsSPSLALM | function: activity, induced | process: cell differentiation, induced; transcription, induced | PMID 16126301
- S122 phosphorylation: DLLDHISsPSLALMA | function: activity, induced | process: cell differentiation, altered; cell differentiation, induced; transcription, induced | note: activation of galanin promoter induced by retinoic acid | PMID 16126301; 19135033

Protein: POU4F1 (POU class 4 homeobox 1)
Protein type: Cell development/differentiation; DNA-binding; Transcription factor
UniProt: Q01851
